Relations of Homo sapiens PINK1 in HumanCyc, through Pathway Commons
Pathway Commons derived these pairs by rule from the database's reactions. Any PMIDs belong to those reactions, and may not test the pair.

PINK1 catalyses a step that follows the step catalysed by OGA [PMID 11788610].